Reaction: 1,2,3-Trihydroxybenzene + 1,2,3,5-Tetrahydroxybenzene <-> Phloroglucinol + 1,2,3,5-Tetrahydroxybenzene (SABIO-RK)